# TLE5 (TLE family member 5, transcriptional modulator)

Organism: Homo sapiens
Source: CollecTRI2
Regulator class: transcription cofactor
Content: signed links from curated resources and from text mining of abstracts (ExTRI2); counts in brackets are statements of an increase or a decrease

Activated targets (8):
- CDH1 (cadherin 1): ExTRI2 (2 up, 0 down); PMID 27655370
- RND3 (Rho family GTPase 3): ExTRI2, TRRUST (4 up, 0 down); PMID 23546594
- LEF1 (lymphoid enhancer binding factor 1): TRRUST; PMID 20676368
- HOXA9 (homeobox A9): ExTRI2; PMID 21937451
- RUNX2 (RUNX family transcription factor 2): ExTRI2 (2 up, 0 down); PMID 15183720
- FOXM1 (forkhead box M1): ExTRI2; PMID 10748198
- NUP98 (nucleoporin 98 and 96 precursor): ExTRI2; PMID 21937451
- IHH (Indian hedgehog signaling molecule): ExTRI2; PMID 11984876, 15183720

Repressed targets (12):
- OTX2 (orthodenticle homeobox 2): ExTRI2; PMID 22761896, 19401468
- MMP9 (matrix metallopeptidase 9): ExTRI2; PMID 28178391
- GFAP (glial fibrillary acidic protein): ExTRI2; PMID 32291340
- SNAI1 (snail family transcriptional repressor 1): ExTRI2; PMID 28178391
- AR (androgen receptor): ExTRI2 (0 up, 2 down); PMID 28178391, 20163360
- POU1F1 (POU class 1 homeobox 1): ExTRI2 (0 up, 2 down); PMID 23732115
- NODAL (nodal growth differentiation factor): ExTRI2; PMID 25511461
- BCL2 (BCL2 apoptosis regulator): GOA; PMID 15006356
- MSX1 (msh homeobox 1): ExTRI2; PMID 16002402
- GNRH1 (gonadotropin releasing hormone 1): ExTRI2 (0 up, 3 down); PMID 16002402, 19401468
- AQP4 (aquaporin 4): ExTRI2; PMID 33029167
- PROP1 (PROP paired-like homeobox 1): ExTRI2; PMID 23732115

Targets with no sign in the literature, given a positive sign by the database's default rules (5):
- ENO3 (enolase 3): ExTRI2; PMID 34422808
- EPHA3 (EPH receptor A3): TRRUST; PMID 20676368
- PPP2CB (protein phosphatase 2 catalytic subunit beta): ExTRI2; PMID 34422808
- SHH (sonic hedgehog signaling molecule): ExTRI2; PMID 15472891
- STC2 (stanniocalcin 2): ExTRI2; PMID 34422808
